MNXR195117: RNA helicase

Reaction: 5'-ppRNA (MNXM1137442) + phosphate (MNXM9) = 5'-pppRNA (MNXM1137443) + H2O (WATER)
Not balanced or not checked.
Compounds:
- 5'-ppRNA (MNXM1137442; sabiorkM:32083)
- phosphate (MNXM9; chebi:43474), HO4P, charge -2, SMILES [H]OP(=O)([O-])[O-]
- 5'-pppRNA (MNXM1137443; sabiorkM:32084)
- H2O (WATER; mnx:WATER), H2O, charge 0, SMILES [H]O[H]
EC numbers: 3.6.4.13 (RNA helicase)

The same reaction in each source database:
- SABIO-RK 15728: H2O + 5'-pppRNA = Phosphate + 5'-ppRNA
